Caption: The 20E titer in the nm2 mutant was lower than in the wildtype, leading to upregulation of ecdysone biosynthesis genes and downregulation of CYP314A1, which takes part in the conversion from ecdysone to 20E. Two nuclear receptor genes, HR3 and HR4, were markedly downregulated, whereas the key nuclear receptor gene βFTZ-F1 was significantly upregulated. BmCPG10 might act as an EPDFP monitor to regulate the molting process by controlling the biosynthesis of ecdysone.
Paper: Differentially expressed genes in the head of the 2nd instar pre-molting larvae of the nm2 mutant of the silkworm, Bombyx mori. Pingyang Wang, et al. PLoS One. 2017;12(7):e0180160. PMC5519023, F8
Pathway figure: Differentially expressed genes in the head of the 2nd instar pre-molting larvae of the nm2 mutant of the silkworm, Bombyx mori
